Dimethylallyl diphosphate biosynthesis in Bacillus velezensis (strain DSM 23117 / BGSC 10A6 / LMG 26770 / FZB42) (Bacillus amyloliquefaciens subsp. plantarum)

Class: Isoprenoid biosynthesis

Sub-pathway: dimethylallyl diphosphate from (2E)-4-hydroxy-3-methylbutenyl diphosphate
Step 1 of 1: 4-hydroxy-3-methylbut-2-enyl diphosphate reductase, gene ispH (RBAM_023470), UniProt A7Z6T1, EC 1.17.7.4
  isopentenyl diphosphate + 2 oxidized [2Fe-2S]-[ferredoxin] + H2O = (2E)-4-hydroxy-3-methylbut-2-enyl diphosphate + 2 reduced [2Fe-2S]-[ferredoxin] + 2 H(+) [RHEA:24488]
  dimethylallyl diphosphate + 2 oxidized [2Fe-2S]-[ferredoxin] + H2O = (2E)-4-hydroxy-3-methylbut-2-enyl diphosphate + 2 reduced [2Fe-2S]-[ferredoxin] + 2 H(+) [RHEA:24825]
  Cofactors: [4Fe-4S] cluster
  Evidence for the pathway: by sequence model
